EC 3.1.4.41: sphingomyelin phosphodiesterase D (BRENDA) (part 1 of 3)
BRENDA pathways: glycine betaine biosynthesis
KEGG pathways: Biosynthesis of secondary metabolites; Glycerophospholipid metabolism; Sphingolipid metabolism
MetaCyc pathways: choline biosynthesis III; phosphatidate metabolism, as a signaling molecule; phospholipases

Protein:
- Corynebacterium pseudotuberculosis, Corynebacterium ulcerans, Rhodococcus equi, Rhodococcus equi C, Photobacterium damselae, Loxosceles reclusa, no activity in Ctenus captiosus, no activity in Diguetia canites, no activity in Drymusa capensis, no activity in Kukulcania arizonica, no activity in Leptoneta oasa, no activity in Plectreurys tristis, no activity in Scytodes perfecta, Sicarius hahni, Sicarius testaceus, Rattus norvegicus, Loxosceles laeta, Loxosceles arizonica, Loxosceles boneti, Loxosceles sp., Loxosceles gaucho, Loxosceles amazonica, Loxosceles apachea, Loxosceles deserta, Loxosceles hirsuta, Loxosceles rufescens, Loxosceles sabina, Loxosceles spadicea, Loxosceles speluncarum, Loxosceles spinulosa, Loxosceles vonwredei, no activity in Drymusa dinora, no activity in Drymusa serrana, no activity in Sicarius peruensis, no activity in Sicarius rugosus, no activity in Sicarius rupestris, no activity in Sicarius terrosus, Sicarius albospinosus, Sicarius damarensis, Sicarius dolichocephalus, Sicarius patagonicus, Sicarius cf. hahni GJB-2008, Sicarius rugosus, Loxosceles intermedia, Entamoeba histolytica, Entamoeba histolytica HM1, Loxosceles similis, Arcanobacterium haemolyticum, Ixodes scapularis, Loxosceles adelaida, Loxosceles aff. spinulosa GJB-2008, Loxosceles cf. spinulosa GJB-2008, Loxosceles sp. 4 GJB-2008, Loxosceles variegata, Rhipicephalus pulchellus, Sicarius peruensis, Sicarius terrosus, Photobacterium damselae subsp. damselae [Carne 1978, Linder 1982, Kreger 1987, Truett III 1993, Binford 2003, Van Meeteren 2004, Hassler 2000, Murakami 2005, Binford 2005, Ramos-Cerrillo 2005, Dragulev 2007, van Meeteren 2007, de Almeida 2008, Binford 2009, Zobel-Thropp 2010, Ullah 2011, de Giuseppe 2011, Vargas-Villarreal 2010, Gomes 2011, van den Berg 2012, Stock 2012, Lajoie 2013, Catalan 2014, Pedroso 2015, Gellings 2019]
- further papers [Mariutti 2017, Lopes 2019, Combs 2015, Manzoni-de-Almeida 2018, Correa 2016, Rivera 2015]
- 10 different species, enzyme activity detected in all species; Loxosceles sp. [Binford 2003]
- Brown spider; Loxosceles intermedia [Oliveira 2016]
- Corynebacterium ovis; Corynebacterium pseudotuberculosis [Onon 1979, Linder 1982]
- NCTC4655; Corynebacterium pseudotuberculosis NCTC4655 [Soucek 1971]
- NCTC4655; Corynebacterium ovis; Corynebacterium pseudotuberculosis [Soucek 1971]
- Streptococcus hemolyticum; Arcanobacterium haemolyticum [Linder 1982]
- brown recluse spider; Loxosceles reclusa [Forrester 1978, Kurpiewski 1981, Gates 1990, Merchant 1997]
- gene LiD1; Loxosceles intermedia [Gomes 2011]
- isolate Whetten1; Corynebacterium pseudotuberculosis [Songer 1990]
- isozymes LIPLD1 and LIPLD2; Loxosceles laeta [Catalan 2011]
- recombinant enzyme; Corynebacterium pseudotuberculosis [Subbaiah 2003]
- recombinant fusion protein composed of the mature PLD protein with a 33 amino acid N-terminal extension containing a 6His tag; Corynebacterium pseudotuberculosis [Tambourgi 2007]
- recombinant fusion protein with 36 amino acid N-terminal extension containing a 6His tag; Loxosceles intermedia [Tambourgi 2007]
- spider; Loxosceles laeta [Van Meeteren 2004]
- synonym Sicarius testaceus; Sicarius damarensis [Zobel-Thropp 2010]
- venom; no activity in Bothrops jararaca, no activity in Crotalus durissus, no activity in Lachesis muta, no activity in Micrurus frontalis, no activity in Phoneutria nigriventer, no activity in Tityus serrulatus [Gomes 2011]
- A0A1L4BJ98; Hemiscorpius lepturus [Torabi 2017]
- K9USW8; Loxosceles gaucho [Ullah 2014]
- P0CE78; Loxosceles reclusa [Binford 2009]
- P0CE81; Loxosceles intermedia [Felicori 2006, Kusma 2008]
- P0CE81 (recombinant; P0CE81: sphingomyelinase P1 precursor; recombinant); Loxosceles intermedia [de Andrade 2006]
- P0CE81, P0CE83; Loxosceles intermedia [Binford 2009]
- P0CE81, P0CE83 (P0CE81: SMase D 1; P0CE83: SMase D 2); Loxosceles intermedia [de Almeida 2008]
- P0CE83; Loxosceles intermedia [Paixao-Cavalcante 2006]
- pld (C7SZ47); Arcanobacterium haemolyticum, Arcanobacterium haemolyticum DSM 20595, Arcanobacterium haemolyticum ATCC 9345 [Gellings 2018a, Gellings 2018b]
- Q1KY79, Q1KY80; Loxosceles laeta [Binford 2009]
- Q1KY80; Loxosceles laeta [Olvera 2006]
- Q4ZFU2; Loxosceles arizonica [Lajoie 2013]
- Q5YD75; Loxosceles reclusa [Olvera 2006]
- Q5YD76; Loxosceles boneti [Olvera 2006]
- Q7Z1Y7; Loxosceles arizonica [Binford 2009]
- Q8I912, Q8I914; Loxosceles laeta [de Santi Ferrara 2009]
- Q8I914 (SMase D 2); Loxosceles laeta [de Almeida 2008]
- Q8I914 (recombinant); Loxosceles laeta [Murakami 2006]
- SPH (Q202J4); Ixodes scapularis [Binford 2009]

Natural substrates and products:
- Corynebacterium ovis toxin is a phospholipase D which attacks the sphingomyelin of endothelial cells of blood vessels; Corynebacterium pseudotuberculosis [Carne 1978]
- enzyme induces serotonin secretion; Loxosceles reclusa [Gates 1990]
- enzyme is a poisonous toxin which induces platelet aggregation; Loxosceles reclusa [Kurpiewski 1981, Gates 1990]
- no activity with phosphatidylcholine; Corynebacterium ulcerans, Corynebacterium pseudotuberculosis, Loxosceles reclusa, Arcanobacterium haemolyticum, Loxosceles laeta, Loxosceles intermedia, Loxosceles arizonica, Loxosceles gaucho, Loxosceles rufescens, Photobacterium damselae subsp. damselae [Rivera 2015]
- physiological effects of enzyme; Corynebacterium pseudotuberculosis, Loxosceles laeta [Van Meeteren 2004]
- sphingomyelin of the red cell membrane is hydrolyzed by a sphingomyelinase D-type activity expressed by venom hemolysin; Loxosceles reclusa [Forrester 1978]
- the recombinant protein rLIPLD1 shows hydrolytic activity on sphingomyelin and in vitro hemolytic activity on human red blood cells, whereas rLIPLD2 is inactive; Loxosceles laeta [Catalan 2011]
- the spider venom enzyme cleaves the substrates sphingomyelin and lysophosphatidylcholine in mammalian tissues, releasing the choline head group; Loxosceles reclusa, Loxosceles laeta, Loxosceles arizonica [Lajoie 2013]
- 2-lysophosphatidylcholine + H2O -> 2-lysophosphatidate + choline; Loxosceles reclusa, Loxosceles laeta, Loxosceles arizonica [Lajoie 2013]
- 2-lysophosphatidylcholine + H2O -> choline + 2-lysophosphatidate; Loxosceles laeta [Catalan 2014]
- 2-lysophosphatidylcholine + H2O -> lysophosphatidic acid + choline; Loxosceles gaucho [Ullah 2014]
- additional information; comment, then products: enzyme induces necrotic lesions in rabbits (not stated); Loxosceles reclusa, Loxosceles boneti [Ramos-Cerrillo 2005]
- additional information; comment, then products: SMaseD induces apoptosis in human keratinocytes, which is associated with an increased expression of metalloproteinase-2 and -9 (not stated); Loxosceles intermedia [Paixao-Cavalcante 2006]
- lysophosphatidylcholine + H2O => lysophosphatidic acid + choline; Corynebacterium ulcerans, Corynebacterium pseudotuberculosis, Loxosceles reclusa, Arcanobacterium haemolyticum, Loxosceles laeta, Loxosceles intermedia, Loxosceles arizonica, Loxosceles gaucho, Loxosceles rufescens, Photobacterium damselae subsp. damselae [Rivera 2015]
- N-lauroyl-D-erythro-sphingosylphosphorylcholine + H2O -> lauroyl ceramide-1-phosphate + choline; Loxosceles laeta [Stock 2012]
- sphingomyelin + H2O -> ceramide 1-phosphate + choline; Entamoeba histolytica, Entamoeba histolytica HM1, Loxosceles gaucho, Corynebacterium pseudotuberculosis, Loxosceles reclusa, Arcanobacterium haemolyticum, Loxosceles laeta, Loxosceles intermedia, Loxosceles boneti, Loxosceles arizonica, Sicarius patagonicus, Loxosceles apachea, Loxosceles sabina, Loxosceles deserta, Loxosceles amazonica, Loxosceles rufescens, Loxosceles spadicea, Loxosceles hirsuta, Loxosceles spinulosa, Sicarius damarensis, Sicarius albospinosus, Loxosceles similis, Loxosceles variegata, Loxosceles sp. 4 GJB-2008, Loxosceles aff. spinulosa GJB-2008, Loxosceles adelaida, Rhipicephalus pulchellus, Loxosceles cf. spinulosa GJB-2008, Sicarius peruensis, Sicarius terrosus, Ixodes scapularis [Vargas-Villarreal 2010, Ullah 2014, Pedroso 2015, Mariutti 2017, Combs 2015]
- sphingomyelin + H2O -> ceramide phosphate + choline; Loxosceles laeta, Loxosceles reclusa, Loxosceles arizonica, Arcanobacterium haemolyticum, Loxosceles intermedia, Arcanobacterium haemolyticum ATCC 9345, Hemiscorpius lepturus [Stock 2012, Lajoie 2013, Catalan 2014, Gellings 2019, Lopes 2019, Manzoni-de-Almeida 2018, Correa 2016, Gellings 2018b, Torabi 2017, Oliveira 2016]
- sphingomyelin + H2O -> choline + ceramide 1-phosphate (bites by Loxosceles spiders can induce severe clinical symptoms, including dermonecrosis, thrombosis, vascular leakage, haemolysis and persistent inflammation. the causative toxin is sphingomyelinase D. Spingomyelinases D induces direct association of C1q to the erythrocyte membrane causing complement mediated autologous haemolysis); Loxosceles intermedia [Tambourgi 2007]
- sphingomyelin + H2O -> choline + ceramide 1-phosphate (spingomyelinases D induces direct association of C1q to the erythrocyte membrane causing complement mediated autologous haemolysis); Corynebacterium pseudotuberculosis [Tambourgi 2007]
- sphingomyelin + H2O => ceramide 1-phosphate + choline; Corynebacterium ulcerans, Corynebacterium pseudotuberculosis, Loxosceles reclusa, Arcanobacterium haemolyticum, Loxosceles laeta, Loxosceles intermedia, Loxosceles arizonica, Loxosceles gaucho, Loxosceles rufescens, Photobacterium damselae subsp. damselae [Rivera 2015]

Substrates and products:
- comparison of specificity, sphingomyelinases C and D; Corynebacterium pseudotuberculosis [Subbaiah 2003]
- no substrate: sphingosylphosphorylcholine; Corynebacterium pseudotuberculosis, Loxosceles laeta [Van Meeteren 2004]
- recombinant enzymes, as well as whole venoms from diverse Loxosceles species, exclusively catalyze transphosphatidylation rather than hydrolysis, forming cyclic phosphate products from both major substrates, e.g. 1-palmitoyl-sn-glycero-2,3-cyclic-phosphate. Cyclic phosphates have vastly different biological properties from their monoester counterparts, and they may be relevant to the pathology of brown spider envenomation; Loxosceles reclusa, Loxosceles laeta, Loxosceles arizonica [Lajoie 2013]
- 1-O-hexadecylglycero-3-phosphocholine + H2O -> choline + 1-O-hexadecylglycero-3-phosphate (i.e. lyso-platelet-activating factor); Corynebacterium pseudotuberculosis, Loxosceles laeta [Van Meeteren 2004]
- 1-octanoyl-2-hydroxy-sn-glycero-3-phosphocholine + H2O -> 1-octanoyl-sn-glycero-2,3-cyclic-phosphate + choline (Loxosceles whole venoms cleanly convert 8:0 LPC substrate to 8:0 CPA product); Loxosceles reclusa, Loxosceles laeta, Loxosceles arizonica [Lajoie 2013]
- 1-palmitoyl-2-hydroxy-sn-glycero-3-phosphocholine + H2O -> 1-palmitoyl-sn-glycero-2,3-cyclic-phosphate + choline (Loxosceles whole venoms and recombinant enzyme); Loxosceles reclusa, Loxosceles laeta, Loxosceles arizonica [Lajoie 2013]
- 2-lysophosphatidylcholine + H2O -> 2-lysophosphatidate + choline; Corynebacterium pseudotuberculosis, Loxosceles intermedia [Onon 1979, Tambourgi 2007]
- enzyme induces necrotic lesions in rabbits; products: (not stated); Loxosceles reclusa, Loxosceles boneti [Ramos-Cerrillo 2005]
- L-alpha-[palmitoyl-1]lysophosphatidylcholine + H2O -> ?; Loxosceles reclusa [Kurpiewski 1981]
- lysophosphatidylcholine + H2O -> lysophosphatidic acid + choline; Corynebacterium pseudotuberculosis, Corynebacterium pseudotuberculosis NCTC4655, Loxosceles reclusa, Loxosceles laeta, Loxosceles intermedia [Soucek 1971, Truett III 1993, Van Meeteren 2004, Mariutti 2017]
- lysophosphatidylcholine + H2O -> lysophosphatidic acid + choline (albumin-bound); Corynebacterium pseudotuberculosis [Van Meeteren 2004]
- phosphatidylcholine + H2O -> phosphatidic acid + choline (no activity in presence of Mg2+); Corynebacterium pseudotuberculosis, Loxosceles intermedia [Tambourgi 2007]
- phosphatidylcholine -> ?; Photobacterium damselae [Truett III 1993]
- phosphatidylethanolamine + H2O -> ?; Photobacterium damselae [Truett III 1993]
- SMaseD induces apoptosis in human keratinocytes, which is associated with an increased expression of metalloproteinase-2 and -9; products: (not stated); Loxosceles intermedia [Paixao-Cavalcante 2006]
- sphingomyelin + H2O -> ceramide 1-phosphate + choline (substrate as sphingomyelin/cholesterol multilamellar liposomes in a molar ratio of 2:1); Loxosceles laeta, Loxosceles intermedia, Loxosceles gaucho, Loxosceles similis [Gomes 2011]
- sphingomyelin + H2O -> ceramide 1-phosphate + choline (the enzyme shows a marked preference for sphingomyelin over lysophosphatidylcholine); Corynebacterium pseudotuberculosis, Loxosceles intermedia [Mariutti 2017]
- sphingomyelin + H2O -> ceramide phosphate + choline; Loxosceles sp., Sicarius hahni, Sicarius testaceus, Corynebacterium pseudotuberculosis, Rattus norvegicus, Loxosceles intermedia, Loxosceles gaucho, Loxosceles laeta, Sicarius patagonicus, Loxosceles arizonica, Loxosceles apachea, Loxosceles sabina, Loxosceles deserta, Loxosceles reclusa, Loxosceles amazonica, Loxosceles rufescens, Loxosceles spadicea, Loxosceles hirsuta, Loxosceles vonwredei, Loxosceles spinulosa, Loxosceles speluncarum, Sicarius damarensis, Sicarius dolichocephalus, Sicarius albospinosus, Ixodes scapularis, Sicarius rugosus, Sicarius cf. hahni GJB-2008 [Binford 2003, Subbaiah 2003, Hassler 2000, de Almeida 2008, Binford 2009, de Santi Ferrara 2009, Zobel-Thropp 2010]
- sphingomyelin + H2O -> ceramide phosphate + choline (from egg yolk); Loxosceles laeta [Stock 2012]
- sphingomyelin + H2O -> ceramide-1-phosphate + choline; Corynebacterium pseudotuberculosis, Loxosceles intermedia, Loxosceles sp. [Tambourgi 2007, van Meeteren 2007, Kusma 2008]
- sphingomyelin + H2O -> choline + ceramide 1-phosphate; Loxosceles laeta, Corynebacterium pseudotuberculosis, Loxosceles intermedia [Murakami 2005, Tambourgi 2007]
- sphingomyelin + H2O -> choline + ceramide phosphate; Corynebacterium pseudotuberculosis, Loxosceles laeta [Van Meeteren 2004]
- sphingomyelin + H2O -> choline + ceramide phosphate (Mg2+-ion-dependent acid-base mechanism which involves two histidines); Loxosceles laeta [Murakami 2006]
- sphingomyelin + H2O -> choline + ceramide phosphate (sphingomyelinase P1 hydrolyzes sphingomyelin less efficiently than sphingomyelinase P2, which can be attributed to a substitution at position 203 (Pro-Leu) and local amino acid substitutions in the hydrophobic channel that can probably play a role in the substrate recognition and binding); Loxosceles intermedia [de Andrade 2006]
- sphingomyelin + H2O -> N-acylsphingosylphosphate + choline; Corynebacterium pseudotuberculosis, Corynebacterium pseudotuberculosis NCTC4655, Loxosceles reclusa, Rhodococcus equi, Corynebacterium ulcerans, Arcanobacterium haemolyticum, Rhodococcus equi C, Photobacterium damselae [Soucek 1971, Carne 1978, Forrester 1978, Onon 1979, Kurpiewski 1981, Linder 1982, Kreger 1987, Truett III 1993, Songer 1990, Gates 1990]
- trinitrophenylaminolauric acid sphingomyelin + H2O -> ?; Hemiscorpius lepturus [Torabi 2017]
- trinitrophenylaminolauric acid sphingomyelin + H2O -> choline + ? (colour reaction for analysis of sphingomyelinase activity); Loxosceles intermedia [Felicori 2006]

Metals and ions:
- Ca2+ (required for activity); Corynebacterium pseudotuberculosis [Truett III 1993]
- Co2+ (dependent on divalent cations); Entamoeba histolytica [Vargas-Villarreal 2010]
- Mg2+ (Mg2+-ion-dependent acid-base mechanism which involves two histidines); Loxosceles laeta [Murakami 2006]
- Mg2+ (absolute requirement); Corynebacterium pseudotuberculosis, Loxosceles laeta [Van Meeteren 2004]
- Mg2+ (contains Mg2+); Loxosceles laeta [de Santi Ferrara 2009]
- Mg2+ (dependent on divalent cations); Entamoeba histolytica [Vargas-Villarreal 2010]
- Mg2+ (inhibits activity on phosphatidylcholine); Corynebacterium pseudotuberculosis, Loxosceles intermedia [Tambourgi 2007]
- Mg2+ (required); Rattus norvegicus, Loxosceles intermedia, Loxosceles laeta, Loxosceles gaucho, Loxosceles similis [Hassler 2000, de Giuseppe 2011, Gomes 2011, Stock 2012]
- Mg2+ (required for activity); Corynebacterium pseudotuberculosis [Truett III 1993]
- Mg2+ (required, residue W256 is capable of coordinating the binding of the Mg2+ ion, along with being one of the negatively charged amino acids which form part of the catalytic pocket); Loxosceles laeta [Catalan 2014]
- Mg2+ (substrate binding and/or transition state are stabilized by a Mg2+ ion, which is coordinated by Glu32, Asp34, Asp91 and solvent molecules); Loxosceles laeta [Murakami 2005]
- Mn2+ (dependent on divalent cations); Entamoeba histolytica [Vargas-Villarreal 2010]

Activators (+):
- phosphatidylserine (stimulates); Rattus norvegicus [Hassler 2000]
- serum amyloid protein (the only plasma component required by the enzyme for the in vitro-activation of human platelets); Loxosceles reclusa [Gates 1990]

Inhibitors (-):
- enzyme activity is blocked by the anti-loxoscelic antivenom; Loxosceles gaucho, Loxosceles intermedia, Loxosceles laeta, Loxosceles similis [Gomes 2011]
- enzyme induced human platelet aggregation is inhibited by EDTA over a range of 0.6 to 3.0 mM; Loxosceles reclusa [Kurpiewski 1981]
- inhibition of erythrocyte lysis by staphylococcal beta-haemolysin; Corynebacterium pseudotuberculosis [Truett III 1993]
- 4-bromo-N-[(E)-(2-methyl-1H-indol-3-yl)methyleneamino]benzenesulfonamide (uncompetitive inhibitor); Loxosceles laeta [Lopes 2019]
- 4-methyl-3-oxo-2-(3-pyridylmethylene)benzo[3,4-b]furan-6-yl 4-chloro-benzenesulfonate (mixed-type inhibitor); Loxosceles laeta [Lopes 2019]
- 6-amino-2-((4-cyanobenzyl)thio)pyrimidin-4-yl 4-methylbenzenesulfonate (uncompetitive inhibitor); Loxosceles laeta [Lopes 2019]
- Ca2+; Entamoeba histolytica [Vargas-Villarreal 2010]
- diethyldicarbonate (0.02-0.1 mM, complete inhibition, sphingomyelinase P1; 0.02-0.1 mM, complete inhibitionsphingomyelinase P2); Loxosceles intermedia [de Andrade 2006]
- EDTA; Entamoeba histolytica [Vargas-Villarreal 2010]
- EDTA (strong); Corynebacterium pseudotuberculosis, Loxosceles laeta [Van Meeteren 2004]
- Hg2+; Entamoeba histolytica [Vargas-Villarreal 2010]
- phosphatidylinositol-3,5-bisphosphate; Entamoeba histolytica [Vargas-Villarreal 2010]
- Zn2+; Entamoeba histolytica [Vargas-Villarreal 2010]

References:
[Soucek 1971] Soucek, A.; Michalec, C.; Souckova, A. Identification and characterization of a new enzyme of the group "phospholipase D" isolated from Corynebacterium ovis (1971), Biochim. Biophys. Acta, 227, 116-128.
[Carne 1978] Carne, H.R.; Onon, E.O. Action of Corynebacterium ovis exotoxin on endothelial cells of blood vessels (1978), Nature, 271, 246-248.
[Forrester 1978] Forrester, L.J.; Barrett, J.T.; Campbell, B.J. Red blood cell lysis induced by the venom of brown recluse spider (1978), Arch. Biochem. Biophys., 187, 355-365.
[Onon 1979] Onon, E.O. Purification and partial characterization of the exotoxin of Corynebacterium ovis (1979), Biochem. J., 177, 181-186.
[Kurpiewski 1981] Kurpiewski, G.; Forrester, L.J.; Barrett, J.T.; Campbell, B.J. Platelet aggregation and sphingomyelinase D activity of a purified toxin from the venom of Loxosceles rescula (1981), Biochim. Biophys. Acta, 678, 467-476.
[Linder 1982] Linder, R; Bernheimer, A.W. Enzymatic oxidation of membrane cholesterol in relation to lysis of sheep erythrocytes by corynebacterial enzymes (1982), Arch. Biochem. Biophys., 213, 395-404.
[Kreger 1987] Kreger, A.S.; Bernheimer, A.W.; Etkin, L.A.; Daniel, L.W. Phospholipase D activity of Vibrioi damsela cytolysin and its interaction with sheep erythrocytes (1987), Infect. Immun., 55, 3209-3212.
[Truett III 1993] Truett III, A.P.; King, L.E. Sphingomyelinase D: A pathogenic agent produced by bacteria and arthropods (1993), Adv. Lipid Res., 26, 275-291.
[Songer 1990] Songer, J.G.; Libby, S.J.; Iandolo, J.J.; Cuevas, W.A. Cloning and expression of the phospholipase D gene from Corynebacterium pseudotuberculosis in Escherichia coli (1990), Infect. Immun., 58, 131-136.
[Gates 1990] Gates, C.A.; Rees, R.S. Serum amyloid P component: its role in platelet activation stimulated by sphingomyelinase D purified from the venom of the brown recluse spider (Loxosceles reclusa) (1990), Toxicon, 28, 1303-1315.
[Merchant 1997] Merchant, M.L.; Hinton, J.F.; Geren, C.R. Effect of hyperbaric oxygen on sphingomyelinase D activity of brown recluse spider (Loxosceles reclusa) venom as studied by 31P nuclear magnetic resonance spectroscopy (1997), Am. J. Trop. Med. Hyg., 56, 335-338.
[Binford 2003] Binford, G.J.; Wells, M.A. The phylogenetic distribution of sphingomyelinase D activity in venoms of Haplogyne spiders (2003), Comp. Biochem. Physiol. B, 135, 25-33.
[Van Meeteren 2004] Van Meeteren, L.A.; Frederiks, F.; Giepmans, B.N.G.; Pedrosa, M.F.F.; Billington, S.J.; Jost, B.H.; Tambourgi, D.V.; Moolenaar, W.H. Spider and bacterial sphingomyelinases D target cellular lysophosphatidic acid receptors by hydrolyzing lysophosphatidylcholine (2004), J. Biol. Chem., 279, 10833-10836.
[Subbaiah 2003] Subbaiah, P.V.; Billington, S.J.; Jost, B.H.; Songer, J.G.; Lange, Y. Sphingomyelinase D, a novel probe for cellular sphingomyelin: effects on cholesterol homeostasis in human skin fibroblasts (2003), J. Lipid Res., 44, 1574-1580.
[Hassler 2000] Hassler, D.F.; Laethem, R.M.; Smith, G.K. A high throughput sphingomyelinase assay (2000), Methods Enzymol., 311, 176-184.
[Murakami 2006] Murakami, M.T.; Fernandes-Pedrosa, M.F.; de Andrade, S.A.; Gabdoulkhakov, A.; Betzel, C.; Tambourgi, D.V.; Arni, R.K. Structural insights into the catalytic mechanism of sphingomyelinases D and evolutionary relationship to glycerophosphodiester phosphodiesterases (2006), Biochem. Biophys. Res. Commun., 342, 323-329.
[Murakami 2005] Murakami, M.T.; Fernandes-Pedrosa, M.F.; Tambourgi, D.V.; Arni, R.K. Structural basis for metal ion coordination and the catalytic mechanism of sphingomyelinases D (2005), J. Biol. Chem., 280, 13658-13664.
[Paixao-Cavalcante 2006] Paixao-Cavalcante, D.; van den Berg, C.W.; de Freitas Fernandes-Pedrosa, M.; Goncalves de Andrade, R.M.; Tambourgi, D.V. Role of matrix metalloproteinases in HaCaT keratinocytes apoptosis induced by loxosceles venom sphingomyelinase D (2006), J. Invest. Dermatol., 126, 61-68.
[Tambourgi 2007] Tambourgi, D.V.; Pedrosa, M.F.; de Andrade, R.M.; Billington, S.J.; Griffiths, M.; van den Berg, C.W. Sphingomyelinases D induce direct association of C1q to the erythrocyte membrane causing complement mediated autologous haemolysis (2007), Mol. Immunol., 44, 576-582.
[Binford 2005] Binford, G.J.; Cordes, M.H.; Wells, M.A. Sphingomyelinase D from venoms of Loxosceles spiders: evolutionary insights from cDNA sequences and gene structure (2005), Toxicon, 45, 547-560.
[Ramos-Cerrillo 2005] Ramos-Cerrillo, B.; Olvera, A.; Odell, G.V.; Zamudio, F.; Paniagua-Solis, J.; Alagon, A.; Stock, R.P. Genetic and enzymatic characterization of sphingomyelinase D isoforms from the North American fiddleback spiders Loxosceles boneti and Loxosceles reclusa. [Erratum to document cited in CA141:421209] (2005), Toxicon, 46, 241.
[de Andrade 2006] de Andrade, S.A.; Murakami, M.T.; Cavalcante, D.P.; Arni, R.K.; Tambourgi, D.V. Kinetic and mechanistic characterization of the sphingomyelinases D from Loxosceles intermedia spider venom (2006), Toxicon, 47, 380-386.
[Dragulev 2007] Dragulev, B.; Bao, Y.; Ramos-Cerrillo, B.; Vazquez, H.; Olvera, A.; Stock, R.; Algaron, A.; Fox, J.W. Upregulation of IL-6, IL-8, CXCL1, and CXCL2 Dominates Gene Expression in Human Fibroblast Cells Exposed to Loxosceles reclusa Sphingomyelinase D: Insights into Spider Venom Dermonecrosis (2007), J. Invest. Dermatol., 127, 1264-1266.
[van Meeteren 2007] van Meeteren, L.A.; Stortelers, C.; Moolenaar, W.H. Upregulation of Cytokine Expression in Fibroblasts Exposed to Loxosceles Sphingomyelinase D: What is the Trigger? (2007), J. Invest. Dermatol., 127, 1266-1267.
[Felicori 2006] Felicori, L.; Araujo, S.C.; de Avila, R.A.; Sanchez, E.F.; Granier, C.; Kalapothakis, E.; Chavez-Olortegui, C. Functional characterization and epitope analysis of a recombinant dermonecrotic protein from Loxosceles intermedia spider (2006), Toxicon, 48, 509-519.
[Olvera 2006] Olvera, A.; Ramos-Cerrillo, B.; Estevez, J.; Clement, H.; de Roodt, A.; Paniagua-Solis, J.; Vazquez, H.; Zavaleta, A.; Arruz, M.S.; Stock, R.P.; Alagon, A. North and South American Loxosceles spiders: development of a polyvalent antivenom with recombinant sphingomyelinases D as antigens (2006), Toxicon, 48, 64-74.
[de Almeida 2008] de Almeida, D.M.; Fernandes-Pedrosa, M.d.e..F.; de Andrade, R.M.; Marcelino, J.R.; Gondo-Higashi, H.; de Azevedo, I.d.e..L.; Ho, P.L.; van den Berg, C.; Tambourgi, D.V. A new anti-loxoscelic serum produced against recombinant sphingomyelinase D: results of preclinical trials (2008), Am. J. Trop. Med. Hyg., 79, 463-470.
[Kusma 2008] Kusma, J.; Chaim, O.M.; Wille, A.C.; Ferrer, V.P.; Sade, Y.B.; Donatti, L.; Gremski, W.; Mangili, O.C.; Veiga, S.S. Nephrotoxicity caused by brown spider venom phospholipase-D (dermonecrotic toxin) depends on catalytic activity (2008), Biochimie, 90, 1722-1736.
[Binford 2009] Binford, G.J.; Bodner, M.R.; Cordes, M.H.; Baldwin, K.L.; Rynerson, M.R.; Burns, S.N.; Zobel-Thropp, P.A. Molecular evolution, functional variation, and proposed nomenclature of the gene family that includes sphingomyelinase D in sicariid spider venoms (2009), Mol. Biol. Evol., 26, 547-566.
[de Santi Ferrara 2009] de Santi Ferrara, G.I.; Fernandes-Pedrosa, M.D.; Junqueira-de-Azevedo, I.D.; Goncalves-de-Andrade, R.M.; Portaro, F.C.; Manzoni-de-Almeida, D.; Murakami, M.T.; Arni, R.K.; van den Berg, C.W.; Ho, P.L.; Tambourgi, D.V. SMase II, a new sphingomyelinase D from Loxosceles laeta venom gland: Molecular cloning, expression, function and structural analysis (2009), Toxicon, 53, 743-753.
[Zobel-Thropp 2010] Zobel-Thropp, P.A.; Bodner, M.R.; Binford, G.J. Comparative analyses of venoms from American and African Sicarius spiders that differ in sphingomyelinase D activity (2010), Toxicon, 55, 1274-1282.
[Ullah 2011] Ullah, A.; de Giuseppe, P.O.; Murakami, M.T.; Trevisan-Silva, D.; Wille, A.C.; Chaves-Moreira, D.; Gremski, L.H.; da Silveira, R.B.; Sennf-Ribeiro, A.; Chaim, O.M.; Veiga, S.S.; Arni, R.K. Crystallization and preliminary X-ray diffraction analysis of a class II phospholipase D from Loxosceles intermedia venom (2011), Acta Crystallogr. Sect. F, 67, 234-236.
[de Giuseppe 2011] de Giuseppe, P.O.; Ullah, A.; Silva, D.T.; Gremski, L.H.; Wille, A.C.; Chaves Moreira, D.; Ribeiro, A.S.; Chaim, O.M.; Murakami, M.T.; Veiga, S.S.; Arni, R.K. Structure of a novel class II phospholipase D: catalytic cleft is modified by a disulphide bridge (2011), Biochem. Biophys. Res. Commun., 409, 622-627.
[Vargas-Villarreal 2010] Vargas-Villarreal, J.; Palacios-Corona, R.; Hernandez-Luna, C.; Mata-Cardenas, B.D.; Torres de la Cruz, V.M.; Cortes-Gutierrez, E.I.; Gonzalez-Salazar, F.; Garza-Gonzalez, J.N.; Escobedo-Guajardo, B.L.; Said-Fernandez, S. Entamoeba histolytica: soluble and membrane-associated neutral sphingomyelinase-C and other unidentified esterase activity (2010), Exp. Parasitol., 125, 394-399.
[Catalan 2011] Catalan, A.; Cortes, W.; Sagua, H.; Gonzalez, J.; Araya, J.E. Two new phospholipase D isoforms of Loxosceles laeta: Cloning, heterologous expression, functional characterization, and potential biotechnological application (2011), J. Biochem. Mol. Toxicol., 25, 393-403.
[Gomes 2011] Gomes, M.T.; Guimaraes, G.; Frezard, F.; Kalapothakis, E.; Minozzo, J.C.; Chaim, O.M.; Veiga, S.S.; Oliveira, S.C.; Chavez-Olortegui, C. Determination of sphingomyelinase-D activity of Loxosceles venoms in sphingomyelin/cholesterol liposomes containing horseradish peroxidase (2011), Toxicon, 57, 574-579.
[Ullah 2014] Ullah, A.; Magalhaes, G.S.; Masood, R.; Mariutti, R.B.; Coronado, M.A.; Murakami, M.T.; Barbaro, K.C.; Arni, R.K. Crystallization and preliminary X-ray diffraction analysis of a novel sphingomyelinase D from Loxosceles gaucho venom (2014), Acta Crystallogr. Sect. F, 70, 1418-1420.
[van den Berg 2012] van den Berg, C.W.; Goncalves-de-Andrade, R.M.; Okamoto, C.K.; Tambourgi, D.V. C5a receptor is cleaved by metalloproteases induced by sphingomyelinase D from Loxosceles spider venom (2012), Immunobiology, 217, 935-941.
[Stock 2012] Stock, R.P.; Brewer, J.; Wagner, K.; Ramos-Cerrillo, B.; Duelund, L.; Jernsh?j, K.D.; Olsen, L.F.; Bagatolli, L.A. Sphingomyelinase D activity in model membranes: structural effects of in situ generation of ceramide-1-phosphate (2012), PLoS ONE, 7, e36003.
[Lajoie 2013] Lajoie, D.M.; Zobel-Thropp, P.A.; Kumirov, V.K.; Bandarian, V.; Binford, G.J.; Cordes, M.H. Phospholipase D toxins of brown spider venom convert lysophosphatidylcholine and sphingomyelin to cyclic phosphates (2013), PLoS ONE, 8, e72372.
[Catalan 2014] Catalan, A.; Cortes, W.; Munoz, C.; Araya, J.E. Tryptophan and aspartic acid residues present in the glycerophosphoryl diester phosphodiesterase (GDPD) domain of the Loxosceles laeta phospholipase D are essential for substrate recognition (2014), Toxicon, 81, 43-47.
[Pedroso 2015] Pedroso, A.; Matioli, S.R.; Murakami, M.T.; Pidde-Queiroz, G.; Tambourgi, D.V. Adaptive evolution in the toxicity of a spiders venom enzymes (2015), BMC Evol. Biol., 15, 290 .
[Gellings 2019] Gellings, P.S.; McGee, D.J. Arcanobacterium haemolyticum utilizes both phospholipase D and arcanolysin to mediate its uptake into non-phagocytic cells (2019), Infect. Immun., 87, e00832-18 .
[Mariutti 2017] Mariutti, R.B.; Chaves-Moreira, D.; Vuitika, L.; Caruso, I.P.; Coronado, M.A.; Azevedo, V.A.; Murakami, M.T.; Veiga, S.S.; Arni, R.K. Bacterial and arachnid sphingomyelinases D comparison of biophysical and pathological activities (2017), J. Cell. Biochem., 118, 2053-2063 .
[Lopes 2019] Lopes, P.H.; Murakami, M.T.; Portaro, F.C.V.; Mesquita Pasqualoto, K.F.; van den Berg, C.; Tambourgi, D.V. Targeting Loxosceles spider sphingomyelinase D with small-molecule inhibitors as a potential therapeutic approach for loxoscelism (2019), J. Enzyme Inhib. Med. Chem., 34, 310-321 .
[Combs 2015] Combs, D.J.; Lu, Z. Sphingomyelinase D inhibits store-operated Ca2+ entry in T lymphocytes by suppressing ORAI current (2015), J. Gen. Physiol., 146, 161-172 .
[Manzoni-de-Almeida 2018] Manzoni-de-Almeida, D.; Squaiella-Baptistao, C.C.; Lopes, P.H.; van den Berg, C.W.; Tambourgi, D.V. Loxosceles venom sphingomyelinase D activates human blood leukocytes Role of the complement system (2018), Mol. Immunol., 94, 45-53 .
[Correa 2016] Correa, M.A.; Okamoto, C.K.; Goncalves-de-Andrade, R.M.; van den Berg, C.W.; Tambourgi, D.V. Sphingomyelinase D from Loxosceles laeta venom induces the expression of MMP7 in human keratinocytes contribution to dermonecrosis (2016), PLoS ONE, 11, e0153090 .
[Gellings 2018a] Gellings, P.; McGee, D. Arcanobacterium haemolyticum phospholipase D enzymatic activity promotes the hemolytic activity of the cholesterol-dependent cytolysin arcanolysin (2018), Toxins, 10, 213 .
[Gellings 2018b] Gellings, P.S.; McGee, D.J. Arcanobacterium haemolyticum phospholipase D enzymatic activity promotes the hemolytic activity of the cholesterol-dependent cytolysin arcanolysin (2018), Toxins, 10, E213 .
[Rivera 2015] Rivera, I.G.; Ordonez, M.; Presa, N.; Gomez-Larrauri, A.; Simon, J.; Trueba, M.; Gomez-Munoz, A. Sphingomyelinase D/ceramide 1-phosphate in cell survival and inflammation (2015), Toxins, 7, 1457-1466 .
[Torabi 2017] Torabi, E.; Behdani, M.; Chafi, M.H.; Moazzami, R.; Sabatier, J.M.; Khalaj, V.; Shahbazzadeh, D.; Bagheri, K.P. Characteristics and lethality of a novel recombinant dermonecrotic venom phospholipase D from Hemiscorpius lepturus (2017), Toxins, 9, E102 .
[Oliveira 2016] Oliveira, C.F.; Vilela, A.; Coura, L.A.; Rodrigues, F.T.; Nagem, R.A.; Chavez-Olortegui, C.; Maioli, T.U.; Felicori, L.F. Protective antibodies against a sphingomyelinase D from Loxosceles intermedia spider venom elicited in mice with different genetic background (2016), Vaccine, 34, 3828-3834 .